Air Pollutants (part 48 of 72)
Homo sapiens, Comparative Toxicogenomics Database, MeSH D000393

- [Air Pollutants results in increased abundance of Particulate Matter] which results in decreased expression of PSMC3 mRNA (PMID 37586242)
- [Smoke results in increased abundance of Air Pollutants] which results in increased expression of PSMC3 mRNA (PMID 38245732)
- [Air Pollutants results in increased abundance of Particulate Matter] which results in decreased expression of PSMC5 mRNA (PMID 37586242)
- [Air Pollutants results in increased abundance of [Acrolein co-treated with methacrylaldehyde co-treated with alpha-pinene co-treated with Ozone]] which results in increased oxidation of PSMC6 mRNA (PMID 32699268)
- [Air Pollutants results in increased abundance of Ozone] which affects the expression of PSMC6 mRNA (PMID 35430440)
- [Air Pollutants results in increased abundance of Particulate Matter] which results in decreased expression of PSMC6 mRNA (PMID 37586242)
- [Air Pollutants results in increased abundance of [Acrolein co-treated with methacrylaldehyde co-treated with alpha-pinene co-treated with Ozone]] which results in increased oxidation of PSMD1 mRNA (PMID 32699268)
- [Air Pollutants results in increased abundance of Particulate Matter] which results in decreased expression of PSMD1 mRNA (PMID 37586242)
- [Air Pollutants results in increased abundance of Ozone] which affects the expression of PSMD10 mRNA (PMID 35430440)
- [Air Pollutants results in increased abundance of [Acrolein co-treated with methacrylaldehyde co-treated with alpha-pinene co-treated with Ozone]] which results in decreased expression of PSMD11 mRNA (PMID 32699268)
- [Air Pollutants results in increased abundance of Ozone] which affects the expression of PSMD11 mRNA (PMID 35430440)
- [Air Pollutants results in increased abundance of Ozone] which affects the expression of PSMD12 mRNA (PMID 35430440)
- [Air Pollutants results in increased abundance of Particulate Matter] which results in decreased expression of PSMD12 mRNA (PMID 37586242)
- [Air Pollutants results in increased abundance of Particulate Matter] which results in decreased expression of PSMD14 mRNA (PMID 37586242)
- [Air Pollutants results in increased abundance of Particulate Matter] which results in decreased expression of PSMD2 mRNA (PMID 37586242)
- [Air Pollutants results in increased abundance of [Acrolein co-treated with methacrylaldehyde co-treated with alpha-pinene co-treated with Ozone]] which results in increased expression of PSMD7 mRNA (PMID 32699268)
- [Air Pollutants results in increased abundance of Particulate Matter] which results in decreased expression of PSMD7 mRNA (PMID 37586242)
- [Air Pollutants results in increased abundance of Particulate Matter] which results in decreased expression of PSMD9 mRNA (PMID 37586242)
- [Air Pollutants results in increased abundance of [Acrolein co-treated with methacrylaldehyde co-treated with alpha-pinene co-treated with Ozone]] which results in increased oxidation of PSME1 mRNA (PMID 32699268)
- [Air Pollutants results in increased abundance of Particulate Matter] which results in decreased expression of PSME1 mRNA (PMID 37586242)
- [Air Pollutants results in increased abundance of Ozone] which affects the expression of PSME3 mRNA (PMID 35430440)
- [Smoke results in increased abundance of Air Pollutants] which results in increased expression of PSMF1 mRNA (PMID 38245732)
- [Air Pollutants results in increased abundance of Particulate Matter] which results in decreased expression of PSMG1 mRNA (PMID 37586242)
- [Air Pollutants results in increased abundance of Ozone] which affects the expression of PSMG2 mRNA (PMID 35430440)
- [Air Pollutants results in increased abundance of Particulate Matter] which results in decreased expression of PSMG2 mRNA (PMID 37586242)
- [Air Pollutants results in increased abundance of Ozone] which affects the expression of PSMG4 mRNA (PMID 35430440)
- [Air Pollutants results in increased abundance of Ozone] which affects the expression of PSPC1 mRNA (PMID 35430440)
- [Air Pollutants results in increased abundance of Particulate Matter analog] which results in increased expression of PSPH mRNA (PMID 38156290)
- [Air Pollutants results in increased abundance of Particulate Matter] which results in decreased expression of PSPH mRNA (PMID 37586242)
- [Air Pollutants results in increased abundance of Particulate Matter] which results in increased expression of PSPH mRNA (PMID 38156290)
- [Smoke results in increased abundance of Air Pollutants] which results in increased expression of PSPN mRNA (PMID 38245732)
- [Air Pollutants results in increased abundance of Particulate Matter] which results in decreased expression of PSRC1 mRNA (PMID 37586242, 38156290)
- [Air Pollutants results in increased abundance of Ozone] which affects the expression of PSTPIP1 mRNA (PMID 35430440)
- [Air Pollutants results in increased abundance of Particulate Matter] which results in decreased expression of PSTPIP2 mRNA (PMID 37586242)
- [Air Pollutants results in increased abundance of [Acrolein co-treated with methacrylaldehyde co-treated with alpha-pinene co-treated with Ozone]] which results in increased expression of PTAFR mRNA (PMID 32699268)
- [Air Pollutants results in increased abundance of Ozone] which affects the expression of PTCD3 mRNA (PMID 35430440)
- [Air Pollutants results in increased abundance of Particulate Matter analog] which results in decreased expression of PTCH1 mRNA (PMID 38156290)
- [Air Pollutants results in increased abundance of Particulate Matter] which results in decreased expression of PTCH1 mRNA (PMID 38156290)
- [Air Pollutants results in increased abundance of Particulate Matter] which results in decreased expression of PTDSS1 mRNA (PMID 37586242)
- [Air Pollutants results in increased abundance of Particulate Matter analog] which results in increased expression of PTER mRNA (PMID 38156290)
- [Air Pollutants results in increased abundance of Particulate Matter] which results in increased expression of PTER mRNA (PMID 38156290)
- [Air Pollutants results in increased abundance of Ozone] which affects the expression of PTGDR2 mRNA (PMID 35430440)
- [Air Pollutants results in increased abundance of Particulate Matter] which results in decreased expression of PTGDR2 mRNA (PMID 38200189)
- [Air Pollutants results in increased abundance of Particulate Matter] which results in decreased expression of PTGER1 mRNA (PMID 38200189)
- [Air Pollutants results in increased abundance of Particulate Matter analog] which results in decreased expression of PTGER2 mRNA (PMID 38156290)
- [Air Pollutants results in increased abundance of Particulate Matter] which results in decreased expression of PTGER2 mRNA (PMID 37586242, 38156290)
- [Air Pollutants results in increased abundance of Particulate Matter] which results in decreased expression of PTGER4 mRNA (PMID 38156290)
- [Air Pollutants results in increased abundance of Particulate Matter analog] which results in decreased expression of PTGES mRNA (PMID 38156290)
- [Air Pollutants results in increased abundance of Particulate Matter] which results in decreased expression of PTGES mRNA (PMID 38156290)
- [Smoke results in increased abundance of Air Pollutants] which results in decreased expression of PTGES mRNA (PMID 38245732)
- [Air Pollutants results in increased abundance of Particulate Matter] which results in increased expression of PTGES2 mRNA (PMID 37586242)
- [Air Pollutants results in increased abundance of Particulate Matter] which results in decreased expression of PTGES3 mRNA (PMID 37586242)
- [Air Pollutants results in increased abundance of Particulate Matter] which results in decreased expression of PTGFR mRNA (PMID 38156290)
- [Smoke results in increased abundance of Air Pollutants] which results in decreased expression of PTGFR mRNA (PMID 38245732)
- [Air Pollutants results in increased abundance of Particulate Matter] which results in increased expression of PTGIS mRNA (PMID 37586242)
- [Air Pollutants results in increased abundance of [Acrolein co-treated with methacrylaldehyde co-treated with alpha-pinene co-treated with Ozone]] which results in increased oxidation of PTGS1 mRNA (PMID 32699268)
- [Air Pollutants results in increased abundance of Particulate Matter] which results in decreased expression of PTGS1 mRNA (PMID 38156290)
- [Air Pollutants results in increased abundance of Particulate Matter analog] which results in increased expression of PTGS2 mRNA (PMID 38156290)
- [Air Pollutants results in increased abundance of Particulate Matter] which results in increased expression of PTGS2 mRNA (PMID 26298100, 38156290, 38729454)
- [Air Pollutants results in increased abundance of Sulfur Dioxide] which results in decreased expression of PTGS2 mRNA (PMID 32248990)
- [Air Pollutants results in increased abundance of Particulate Matter] which results in decreased expression of PTH1R mRNA (PMID 32487172)
- [Air Pollutants results in increased abundance of [Acrolein co-treated with methacrylaldehyde co-treated with alpha-pinene co-treated with Ozone]] which results in increased expression of PTHLH mRNA (PMID 32699268)
- [Smoke results in increased abundance of Air Pollutants] which results in increased expression of PTHLH mRNA (PMID 38245732)
- [Air Pollutants results in increased abundance of Ozone] which affects the expression of PTK2B mRNA (PMID 35430440)
- [Air Pollutants results in increased abundance of Particulate Matter analog] which results in decreased expression of PTK2B mRNA (PMID 38156290)
- [Air Pollutants results in increased abundance of Particulate Matter] which results in decreased expression of PTK2B mRNA (PMID 38156290)
- [Air Pollutants results in increased abundance of Particulate Matter] which results in increased expression of PTK2B mRNA (PMID 37586242)
- [Air Pollutants results in increased abundance of Particulate Matter analog] which results in increased expression of PTK6 mRNA (PMID 38156290)
- [Air Pollutants results in increased abundance of Particulate Matter] which results in increased expression of PTK6 mRNA (PMID 38156290)
- [Air Pollutants results in increased abundance of Particulate Matter] which results in decreased expression of PTMA mRNA (PMID 38156290)
- [Air Pollutants results in increased abundance of Particulate Matter] which results in increased expression of PTMA mRNA (PMID 34015297)
- [Air Pollutants results in increased abundance of Particulate Matter] which results in increased expression of PTMAP11 mRNA (PMID 37586242)
- [Air Pollutants results in increased abundance of Particulate Matter analog] which results in decreased expression of PTMS mRNA (PMID 38156290)
- [Air Pollutants results in increased abundance of Particulate Matter] which results in decreased expression of PTMS mRNA (PMID 38156290)
- [Air Pollutants results in increased abundance of Particulate Matter] which results in increased expression of PTMS mRNA (PMID 37586242)
- [Air Pollutants results in increased abundance of Particulate Matter analog] which results in decreased expression of PTOV1 mRNA (PMID 38156290)
- [Smoke results in increased abundance of Air Pollutants] which results in increased expression of PTOV1 mRNA (PMID 38245732)
- [Air Pollutants results in increased abundance of Particulate Matter] which results in decreased expression of PTP4A2 mRNA (PMID 37586242)
- [Air Pollutants results in increased abundance of Particulate Matter] which results in increased expression of PTP4A3 mRNA (PMID 37586242)
- [Air Pollutants results in increased abundance of [Acrolein co-treated with methacrylaldehyde co-treated with alpha-pinene co-treated with Ozone]] which results in increased oxidation of PTPA mRNA (PMID 32699268)
- [Air Pollutants results in increased abundance of Particulate Matter] which results in decreased expression of PTPA mRNA (PMID 38156290)
- [Air Pollutants results in increased abundance of Ozone] which affects the expression of PTPN2 mRNA (PMID 35430440)
- [Air Pollutants results in increased abundance of Particulate Matter] which results in increased expression of PTPN23 mRNA (PMID 37586242)
- [Air Pollutants results in increased abundance of Particulate Matter] which results in increased expression of PTPN5 mRNA (PMID 37586242)
- [Air Pollutants results in increased abundance of Particulate Matter] which results in increased expression of PTPN6 mRNA (PMID 37586242)
- [Air Pollutants results in increased abundance of [Acrolein co-treated with methacrylaldehyde co-treated with alpha-pinene co-treated with Ozone]] which results in decreased expression of PTPRA mRNA (PMID 32699268)
- [Air Pollutants results in increased abundance of Particulate Matter] which results in decreased expression of PTPRB mRNA (PMID 38156290)
- PTPRD gene SNP affects the susceptibility to [Air Pollutants results in increased abundance of Particulate Matter] (PMID 27281273)
- [Air Pollutants results in increased abundance of Ozone] which affects the expression of PTPRE mRNA (PMID 35430440)
- [Air Pollutants results in increased abundance of [Acrolein co-treated with methacrylaldehyde co-treated with alpha-pinene co-treated with Ozone]] which results in increased oxidation of PTPRF mRNA (PMID 32699268)
- [Air Pollutants results in increased abundance of Particulate Matter analog] which results in decreased expression of PTPRG mRNA (PMID 38156290)
- [Air Pollutants results in increased abundance of Particulate Matter] which results in decreased expression of PTPRG mRNA (PMID 38156290)
- [Air Pollutants results in increased abundance of [Acrolein co-treated with methacrylaldehyde co-treated with alpha-pinene co-treated with Ozone]] which results in decreased expression of and results in increased oxidation of PTPRK mRNA (PMID 32699268)
- [Air Pollutants results in increased abundance of Particulate Matter] which results in decreased expression of PTPRQ mRNA (PMID 38156290)
- [Air Pollutants results in increased abundance of Particulate Matter] which results in decreased expression of PTPRS mRNA (PMID 38156290)
- [Air Pollutants results in increased abundance of Particulate Matter] which results in increased expression of PTPRS mRNA (PMID 37586242)
- [Air Pollutants results in increased abundance of Particulate Matter] which results in decreased expression of PTPRT-AS1 mRNA (PMID 38200189)
- [Air Pollutants results in increased abundance of [Acrolein co-treated with methacrylaldehyde co-treated with alpha-pinene co-treated with Ozone]] which results in decreased expression of PTPRU mRNA (PMID 32699268)
- [Air Pollutants results in increased abundance of Particulate Matter] which results in decreased expression of PTS mRNA (PMID 37586242)
- [Air Pollutants results in increased abundance of Particulate Matter] which results in decreased expression of PTTG1 mRNA (PMID 37586242, 38156290)
- [Air Pollutants results in increased abundance of Ozone] which affects the expression of PTTG1IP mRNA (PMID 35430440)
- [Air Pollutants results in increased abundance of Particulate Matter] which results in decreased expression of PTTG1IP mRNA (PMID 37586242, 38156290)
- [Air Pollutants results in increased abundance of Ozone] which affects the expression of PTTG2 mRNA (PMID 35430440)
- [Air Pollutants results in increased abundance of Particulate Matter] which results in decreased expression of PTTG3P mRNA (PMID 37586242)
- [Air Pollutants results in increased abundance of Particulate Matter analog] which results in increased expression of PTX3 mRNA (PMID 38156290)
- [Air Pollutants results in increased abundance of Particulate Matter] which results in decreased expression of PTX3 mRNA (PMID 37586242)
- [Air Pollutants results in increased abundance of Particulate Matter] which results in increased expression of PTX3 mRNA (PMID 38156290)
- [Air Pollutants results in increased abundance of Particulate Matter] which results in decreased expression of PUDP mRNA (PMID 37586242)
- [Air Pollutants results in increased abundance of [Acrolein co-treated with methacrylaldehyde co-treated with alpha-pinene co-treated with Ozone]] which results in increased oxidation of PUF60 mRNA (PMID 32699268)
- [Smoke results in increased abundance of Air Pollutants] which results in increased expression of PUF60 mRNA (PMID 38245732)
- [Smoke results in increased abundance of Air Pollutants] which results in decreased expression of PURA mRNA (PMID 38245732)
- [Air Pollutants results in increased abundance of [Acrolein co-treated with methacrylaldehyde co-treated with alpha-pinene co-treated with Ozone]] which results in increased oxidation of PUS1 mRNA (PMID 32699268)
- [Air Pollutants results in increased abundance of [Acrolein co-treated with methacrylaldehyde co-treated with alpha-pinene co-treated with Ozone]] which results in increased oxidation of PUS3 mRNA (PMID 32699268)
- [Air Pollutants results in increased abundance of Particulate Matter] which results in decreased expression of PUS7 mRNA (PMID 37586242)
- [[Coal results in increased abundance of Smoke] which results in increased abundance of Air Pollutants] which results in decreased expression of PUS7 mRNA (PMID 26468118)
- [Air Pollutants results in increased abundance of Particulate Matter] which results in decreased expression of PWP1 mRNA (PMID 37586242)
- [Air Pollutants results in increased abundance of [Acrolein co-treated with methacrylaldehyde co-treated with alpha-pinene co-treated with Ozone]] which results in increased oxidation of PWWP3A mRNA (PMID 32699268)
- [Air Pollutants results in increased abundance of Particulate Matter] which results in decreased expression of PXDN mRNA (PMID 37586242)
- [Air Pollutants results in increased abundance of Particulate Matter analog] which results in increased expression of PXK mRNA (PMID 38156290)
- [Air Pollutants results in increased abundance of Particulate Matter] which results in increased expression of PXK mRNA (PMID 38156290)
- [Air Pollutants results in increased abundance of Ozone] which affects the expression of PXMP2 mRNA (PMID 35430440)
- [Air Pollutants results in increased abundance of [Acrolein co-treated with methacrylaldehyde co-treated with alpha-pinene co-treated with Ozone]] which results in increased oxidation of PXN mRNA (PMID 32699268)
- [Air Pollutants results in increased abundance of Ozone] which affects the expression of PXN mRNA (PMID 35430440)
- [Air Pollutants results in increased abundance of Particulate Matter] which results in decreased expression of PXN-AS1 mRNA (PMID 38156290)
- [Air Pollutants results in increased abundance of Particulate Matter analog] which results in decreased expression of PYCARD mRNA (PMID 38156290)
- [Air Pollutants results in increased abundance of Particulate Matter] which results in decreased expression of PYCARD mRNA (PMID 37586242, 38156290, 38200189)
- [Smoke results in increased abundance of Air Pollutants] which results in decreased expression of PYCARD mRNA (PMID 38245732)
- [Air Pollutants results in increased abundance of Particulate Matter analog] which results in increased expression of PYCR1 mRNA (PMID 38156290)
- [Air Pollutants results in increased abundance of Particulate Matter] which results in increased expression of PYCR1 mRNA (PMID 38156290)
- [Air Pollutants results in increased abundance of [Acrolein co-treated with methacrylaldehyde co-treated with alpha-pinene co-treated with Ozone]] which results in increased oxidation of PYCR2 mRNA (PMID 32699268)
- [Air Pollutants results in increased abundance of Particulate Matter] which results in increased expression of PYDC1 mRNA (PMID 37586242)
- [Air Pollutants results in increased abundance of Ozone] which affects the expression of PYGM mRNA (PMID 35430440)
- [Air Pollutants results in increased abundance of Particulate Matter] which results in increased expression of PYGO1 mRNA (PMID 38156290)
- [Air Pollutants results in increased abundance of [Acrolein co-treated with methacrylaldehyde co-treated with alpha-pinene co-treated with Ozone]] which results in increased oxidation of PYGO2 mRNA (PMID 32699268)
- [Air Pollutants results in increased abundance of Particulate Matter] which results in increased expression of PYGO2 mRNA (PMID 37586242)
- [Air Pollutants results in increased abundance of [Acrolein co-treated with methacrylaldehyde co-treated with alpha-pinene co-treated with Ozone]] which results in increased oxidation of PYROXD1 mRNA (PMID 32699268)
- [Air Pollutants results in increased abundance of Particulate Matter analog] which results in increased expression of PYROXD1 mRNA (PMID 38156290)
- [Air Pollutants results in increased abundance of Particulate Matter] which results in decreased expression of PYROXD1 mRNA (PMID 37586242)
- [Air Pollutants results in increased abundance of Particulate Matter] which results in increased expression of PYROXD1 mRNA (PMID 38156290)
- [Air Pollutants results in increased abundance of Particulate Matter] which results in increased expression of PYY2 mRNA (PMID 37586242)
- [Air Pollutants results in increased abundance of Ozone] which affects the expression of PZP mRNA (PMID 35430440)
- [Air Pollutants results in increased abundance of [Acrolein co-treated with methacrylaldehyde co-treated with alpha-pinene co-treated with Ozone]] which results in increased expression of and results in increased oxidation of QARS1 mRNA (PMID 32699268)
- [Air Pollutants results in increased abundance of Particulate Matter] which results in decreased expression of QDPR mRNA (PMID 37586242)
- [Air Pollutants results in increased abundance of Ozone] which affects the expression of QKI mRNA (PMID 35430440)
- [Smoke results in increased abundance of Air Pollutants] which results in decreased expression of QKI mRNA (PMID 38245732)
- [Air Pollutants results in increased abundance of Particulate Matter] which results in decreased expression of QNG1 mRNA (PMID 37586242)
- [Air Pollutants results in increased abundance of Particulate Matter] which results in decreased expression of QPCT mRNA (PMID 37586242)
- [Air Pollutants results in increased abundance of Particulate Matter] which results in increased expression of QPCT mRNA (PMID 38156290)
- [Air Pollutants results in increased abundance of Particulate Matter] which results in decreased expression of QPRT mRNA (PMID 38156290)
- [Air Pollutants results in increased abundance of Ozone] which affects the expression of QRICH1 mRNA (PMID 35430440)
- [Air Pollutants results in increased abundance of Particulate Matter] which results in increased expression of QRICH2 mRNA (PMID 37586242)
- [Air Pollutants results in increased abundance of Particulate Matter] which results in increased expression of QSOX1 mRNA (PMID 38156290)
- [Air Pollutants results in increased abundance of Particulate Matter] which results in increased expression of QSOX2 mRNA (PMID 38156290)
- [Air Pollutants results in increased abundance of Ozone] which affects the expression of QTGAL mRNA (PMID 35430440)
- [Air Pollutants results in increased abundance of Particulate Matter] which results in increased expression of QTRT1 mRNA (PMID 38156290)
- [Air Pollutants results in increased abundance of [Acrolein co-treated with methacrylaldehyde co-treated with alpha-pinene co-treated with Ozone]] which results in increased expression of R3HDM2 mRNA (PMID 32699268)
- [Air Pollutants results in increased abundance of Ozone] which affects the expression of R3HDM4 mRNA (PMID 35430440)
- [Air Pollutants results in increased abundance of Particulate Matter] which results in decreased expression of RAB11A mRNA (PMID 37586242)
- [Air Pollutants results in increased abundance of Particulate Matter] which results in increased expression of RAB11B mRNA (PMID 37586242)
- [Smoke results in increased abundance of Air Pollutants] which results in increased expression of RAB11B mRNA (PMID 38245732)
- [Air Pollutants results in increased abundance of Particulate Matter] which results in decreased expression of RAB11FIP2 mRNA (PMID 37586242)
- [Air Pollutants results in increased abundance of Particulate Matter] which results in decreased expression of RAB11FIP5 mRNA (PMID 37586242)
- [Smoke results in increased abundance of Air Pollutants] which results in decreased expression of RAB11FIP5 mRNA (PMID 38245732)
- [Air Pollutants results in increased abundance of Particulate Matter] which results in decreased expression of RAB13 mRNA (PMID 37586242)
- [Air Pollutants results in increased abundance of Particulate Matter] which results in decreased expression of RAB14 mRNA (PMID 37586242)
- [Air Pollutants results in increased abundance of Particulate Matter] which results in increased expression of RAB17 mRNA (PMID 37586242)
- [Air Pollutants results in increased abundance of Particulate Matter] which results in decreased expression of RAB20 mRNA (PMID 38156290)
- [Air Pollutants results in increased abundance of Ozone] which affects the expression of RAB21 mRNA (PMID 35430440)
- [Air Pollutants results in increased abundance of Particulate Matter] which results in decreased expression of RAB21 mRNA (PMID 37586242)
- [Air Pollutants results in increased abundance of Ozone] which affects the expression of RAB22A mRNA (PMID 35430440)
- [Air Pollutants results in increased abundance of Particulate Matter] which results in decreased expression of RAB23 mRNA (PMID 37586242)
- [Air Pollutants results in increased abundance of Ozone] which affects the expression of RAB24 mRNA (PMID 35430440)
- [Air Pollutants results in increased abundance of Particulate Matter] which results in increased expression of RAB25 mRNA (PMID 37586242)
- [Air Pollutants results in increased abundance of Particulate Matter analog] which results in decreased expression of RAB26 mRNA (PMID 38156290)
- [Air Pollutants results in increased abundance of Particulate Matter] which results in decreased expression of RAB26 mRNA (PMID 38156290)
- [Air Pollutants results in increased abundance of Ozone] which affects the expression of RAB29 mRNA (PMID 35430440)
- [Air Pollutants results in increased abundance of Particulate Matter] which results in increased expression of RAB2A mRNA (PMID 34015297)
- [Air Pollutants results in increased abundance of Ozone] which affects the expression of RAB2B mRNA (PMID 35430440)
- [Air Pollutants results in increased abundance of Particulate Matter] which results in decreased expression of RAB30 mRNA (PMID 38156290)
- [Air Pollutants results in increased abundance of Particulate Matter] which results in decreased expression of RAB32 mRNA (PMID 37586242)
- [Air Pollutants results in increased abundance of Particulate Matter] which results in decreased expression of RAB33B mRNA (PMID 37586242)
- [Air Pollutants results in increased abundance of [Acrolein co-treated with methacrylaldehyde co-treated with alpha-pinene co-treated with Ozone]] which results in increased oxidation of RAB34 mRNA (PMID 32699268)
- [Air Pollutants results in increased abundance of Particulate Matter] which results in decreased expression of RAB34 mRNA (PMID 37586242)
- [Air Pollutants results in increased abundance of Particulate Matter] which results in decreased expression of RAB35-AS1 mRNA (PMID 38156290)
- [Air Pollutants results in increased abundance of Particulate Matter] which results in increased expression of RAB36 mRNA (PMID 38156290)
- [Smoke results in increased abundance of Air Pollutants] which results in increased expression of RAB36 mRNA (PMID 38245732)
- [Air Pollutants results in increased abundance of Particulate Matter analog] which results in increased expression of RAB39B mRNA (PMID 38156290)
- [Air Pollutants results in increased abundance of Particulate Matter] which results in increased expression of RAB39B mRNA (PMID 38156290)
- [Air Pollutants results in increased abundance of Particulate Matter analog] which results in decreased expression of RAB3A mRNA (PMID 38156290)
- [Air Pollutants results in increased abundance of Particulate Matter] which results in decreased expression of RAB3A mRNA (PMID 38156290)
- [Air Pollutants results in increased abundance of Particulate Matter] which results in decreased expression of RAB3B mRNA (PMID 37586242)
- [Air Pollutants results in increased abundance of Particulate Matter analog] which results in decreased expression of RAB3D mRNA (PMID 38156290)
- [Air Pollutants results in increased abundance of Particulate Matter] which results in decreased expression of RAB3D mRNA (PMID 38156290)
- [Air Pollutants results in increased abundance of Particulate Matter] which results in decreased expression of RAB3GAP1 mRNA (PMID 37586242)
- [Air Pollutants results in increased abundance of Particulate Matter analog] which results in increased expression of RAB3IL1 mRNA (PMID 38156290)
- [Air Pollutants results in increased abundance of Particulate Matter] which results in increased expression of RAB3IL1 mRNA (PMID 38156290)
- [Air Pollutants results in increased abundance of Particulate Matter] which results in decreased expression of RAB40B mRNA (PMID 38156290)
- [Air Pollutants results in increased abundance of Particulate Matter analog] which results in decreased expression of RAB42 mRNA (PMID 38156290)
- [Air Pollutants results in increased abundance of Particulate Matter] which results in decreased expression of RAB42 mRNA (PMID 38156290)
- [Air Pollutants results in increased abundance of [Acrolein co-treated with methacrylaldehyde co-treated with alpha-pinene co-treated with Ozone]] which affects the expression of RAB43 mRNA (PMID 32699268)
- [Air Pollutants results in increased abundance of Ozone] which affects the expression of RAB43 mRNA (PMID 35430440)
- [Air Pollutants results in increased abundance of Particulate Matter] which results in decreased expression of RAB4A mRNA (PMID 37586242)
- [Smoke results in increased abundance of Air Pollutants] which results in decreased expression of RAB4A mRNA (PMID 38245732)
